MNXR100487: H2 phosphoethanolaminyl transferase, endoplasmic reticulum

Reaction: Diglyceride (MNXM162267) + Phosphoethanolaminyl-mannosyl-glucosylaminyl-acylphosphatidylinositol (H5) (MNXM165075) = Phosphatidylethanolamine (MNXM162287) + Mannosyl-glucosaminyl-acylphosphatidylinositiol (H2) (MNXM163846)
Not balanced or not checked.

The same reaction in each source database:
- BiGG H2ETer_cho (H2 phosphoethanolaminyl transferase, endoplasmic reticulum): Diglyceride + Phosphoethanolaminyl-mannosyl-glucosylaminyl-acylphosphatidylinositol (H5) = Mannosyl-glucosaminyl-acylphosphatidylinositiol (H2) + Phosphatidylethanolamine
